linopirdine
Type: synthetic organic

Targets:
1. Kv7.1 [Kcnq1] (inhibitor, non-selective; pIC50 4.4; mouse; PMID 12690036)
2. Kv7.2 [KCNQ2] (inhibitor, non-selective; pIC50 5.3; human; PMID 9836639)
3. Kv7.3 [Kcnq3] (inhibitor, non-selective; pIC50 5.4; rat; PMID 9836639)
4. Kv7.4 [KCNQ4] (inhibitor, non-selective; pIC50 4.9; human; PMID 11245603)
5. Kv7.5 [KCNQ5] (inhibitor, non-selective; pKd 4.8; human; PMID 10787416)